Pathway figure: Simplified scheme of established complement activation pathways
Paper: Extracellular Vesicles: Packages Sent With Complement. Ebru Karasu, et al. Front Immunol. 2018;9:721. PMC5904200, F2
Candidate Homo sapiens genes, from OCR of the figure and alias matching: CRP, C2, FH, CR1, C3, CD55, C5, C5AR1, CD59, C5AR2, C3AR1
Candidate Mus musculus genes, from OCR of the figure and alias matching: Crp, fd, C2, fh, C3, Cd55, cri, C5ar1, C5ar2, C3ar1, ac

Caption: Simplified scheme of established complement activation pathways. To date, three activation pathways for complement have been described. Antibody–antigen complexes or the acute phase protein CRP initiate the classical pathway by allowing C1q binding. The lectin pathway is initiated by MBL binding to pathogen surfaces and to pathogen-specific proteins. The alternative pathway is characterized by spontaneous hydrolysis of C3 to C3(H2O), which can in turn bind the plasma proteins FB and FD. All three pathways result in a C3 convertase, which cleaves C3 and subsequently generates C5 convertases and initiates MAC formation. Activation of the coagulation cascade generates thrombin, which can cleave C3 and C5 in a C3-/C5-convertase independent manner. Complement regulatory proteins are represented in green. CR1 facilitates the decay of C3 and C5 convertases and is a cofactor of FI. CD55 accelerates the decay of the C3 convertase. CD59 inhibits the MAC formation. Factor I regulates the processing of C3b to iC3b, where FHL-1, FH, and CR1 show cofactor activities. FH also regulates the formation of the alternative pathway C3 convertase. FHL-1 supports the decay of C3 and C5 convertases. Abbreviations: Ag–Ab, antigen–antibody; CR1, complement receptor 1; CRP, c-reactive protein; FB, factor B; FD, factor D; FH, factor H; FHL-1, factor H-like protein 1; FI, factor I; MAC, membrane attack complex; MBL, mannan-binding lectin.
